Daw1 (MGI:MGI:1923089)
Organism: Mus musculus
Type: Gene Ontology causal activity model

Annotated activities:
- Daw1 acts causally upstream of or within heart development [mutant phenotype: PMID 25807483]
- Daw1 acts causally upstream of or within determination of left/right symmetry [mutant phenotype: PMID 25807483]